MNXR204424: reaction in the MetaNetX namespace

Reaction: Chlorophyllide + NADP(+) = Protochlorophyllide + H(+) + NADPH
Mass and charge balanced.
Compounds:
- Chlorophyllide (MNXM1582136; vmhM:chlphyllide), C35H34MgN4O5, charge 0, SMILES C=CC1=C(C)/C2=C/C3=N/C(=C4\C5=N/C(=C\C6=C(CC)C(C)=C(/C=C/1[N-]2)N6)C(C)=C5C(=O)[C@@H]4C(=O)OC)[C@@H](CCC(=O)[O-])[C@@H]3C.[Mg+2]
- NADP(+) (MNXM5; chebi:58349), C21H25N7O17P3, charge -3, SMILES NC(=O)C1=CC=C[N+]([C@@H]2O[C@H](COP(=O)([O-])OP(=O)([O-])OC[C@H]3O[C@@H](N4C=NC5=C4N=CN=C5N)[C@H](OP(=O)([O-])[O-])[C@@H]3O)[C@@H](O)[C@H]2O)=C1
- Protochlorophyllide (MNXM1582999; vmhM:protochloroph), C35H32MgN4O5, charge 0, SMILES C=CC1=C(C)/C2=C/C3=N/C(=C4\C5=N/C(=C\C6=C(CC)C(C)=C(/C=C/1[N-]2)N6)C(C)=C5C(=O)[C@@H]4C(=O)OC)C(CCC(=O)[O-])=C3C.[Mg+2]
- H(+) (MNXM1; mnx:PROTON), H, charge 1, SMILES [H+]
- NADPH (MNXM738702; chebi:57783), C21H26N7O17P3, charge -4, SMILES NC(=O)C1=CN([C@@H]2O[C@H](COP(=O)([O-])OP(=O)([O-])OC[C@H]3O[C@@H](N4C=NC5=C4N=CN=C5N)[C@H](OP(=O)([O-])[O-])[C@@H]3O)[C@@H](O)[C@H]2O)C=CC1

The same reaction in each source database:
- VMH CHLOROPHAOR1: Nicotinamide adenine dinucleotide phosphate + Chlorophyllide => Nicotinamide adenine dinucleotide phosphate - reduced + h + Protochlorophyllide
